KNG1 (kininogen 1)
Signalling relations curated in SPIKE. Organism: Homo sapiens.

Member of: kininogen:C1q binding protein tetramer (complex)
Upstream: KLKB1 activates (+) KNG1. Extracted automatically from Kegg XML filespath:hsa04610
Downstream: KNG1 activates (+) F12. Extracted automatically from Kegg XML filespath:hsa04610